# Ciprofloxacin hydrochloride and fluocinolone acetonide
KEGG drug D11089
Also called: Otovel (TN)

[Properties]
* Component: Ciprofloxacin hydrochloride, Fluocinolone acetonide

[Efficacy]
* Anti-infective

[Classification]
* Anatomical Therapeutic Chemical (ATC) classification > S SENSORY ORGANS > S02 OTOLOGICALS > S02C CORTICOSTEROIDS AND ANTIINFECTIVES IN COMBINATION > S02CA Corticosteroids and antiinfectives in combination > S02CA05 Fluocinolone acetonide and antiinfectives
* USP drug classification > Otic Agents > Otic Agents, Combinations > Ciprofloxacin/ Fluocinolone Acetonide

[Comment]
* ATC code: S02CA05

[Cross-references]
* PubChem: 375581036
